Cdc28p/Cln3p complex
Organism: Saccharomyces cerevisiae S288C
Source: CYC2008 curated catalogue

Subunits:
- CDC28
- CLN3

Method: Affinity Capture-Western
References: PMID 1316273